Laminin-9
Type: complex
Organism: Homo sapiens
Identifier: SIGNOR-C180
Members: LAMC1, LAMB2, LAMA4

Curated causal relations that act on it:
LAMA4 (Laminin subunit alpha-4) is a component of Laminin-9 (complex).
  Evidence (PMID 10809728): Laminins are a large family of heterotrimeric extracellular matrix glycoproteins that, in addition to having structural roles, take part in the regulation of processes such as cell migration, differentiation, and proliferation. The laminin alpha(4) chain is widely distributed both in adults and during development in tissues such as cardiac, skeletal and smooth muscle fibers, vascular endothelia, lungs, and in peripheral nerves. It can associate with laminin beta(1)/gamma(1) chains to form laminin-8 and with the beta(2)/gamma(1) chains to form laminin-9.

LAMB2 (Laminin subunit beta-2) is a component of Laminin-9 (complex).
  Evidence (PMID 10809728): Laminins are a large family of heterotrimeric extracellular matrix glycoproteins that, in addition to having structural roles, take part in the regulation of processes such as cell migration, differentiation, and proliferation. The laminin alpha(4) chain is widely distributed both in adults and during development in tissues such as cardiac, skeletal and smooth muscle fibers, vascular endothelia, lungs, and in peripheral nerves. It can associate with laminin beta(1)/gamma(1) chains to form laminin-8 and with the beta(2)/gamma(1) chains to form laminin-9.

LAMC1 (Laminin subunit gamma-1) is a component of Laminin-9 (complex).
  Evidence (PMID 10809728): Laminins are a large family of heterotrimeric extracellular matrix glycoproteins that, in addition to having structural roles, take part in the regulation of processes such as cell migration, differentiation, and proliferation. The laminin alpha(4) chain is widely distributed both in adults and during development in tissues such as cardiac, skeletal and smooth muscle fibers, vascular endothelia, lungs, and in peripheral nerves. It can associate with laminin beta(1)/gamma(1) chains to form laminin-8 and with the beta(2)/gamma(1) chains to form laminin-9.